Pathway: L-arabinose degradation via L-arabinitol
Organism: Aspergillus fumigatus (strain ATCC MYA-4609 / CBS 101355 / FGSC A1100 / Af293) (Neosartorya fumigata)

Class: Carbohydrate degradation

Sub-pathway: D-xylulose 5-phosphate from L-arabinose (fungal route)
Step 4 of 5: Probable D-xylulose reductase A, gene xdhA, UniProt Q4WAU7, EC 1.1.1.9
  xylitol + NAD(+) = D-xylulose + NADH + H(+) [RHEA:20433]
  Cofactors: Zn(2+)
